# Sulfide
KEGG compound C00297
Also called: Thioether

## Properties
  Formula: SR2

## Comment
  Generic compound in reaction hierarchy
  The name "Sulfide" also means Hydrogen sulfide or its conjugate base, Sulfide anion.

## Cross-references
  PubChem: 3591
